Kinetic measurements of one enzymatic reaction
Bacillus subtilis: acetate---CoA ligase (EC 6.2.1.1), dhbE (P40871). Source: Aminoacyl-coenzyme A synthesis catalyzed by adenylation domains (PMID 17303131).
  forward direction
  forward direction; rate law Uncompetitive inhibition; recombinant; pH 7.5, 37 °C; Ki(Coenzyme A) 5e-05 M, concentration(Coenzyme A) 1e-05 to 0.04 M
  forward direction; rate law Uncompetitive inhibition; recombinant; pH 8, 37 °C; Ki(Coenzyme A) 2e-05 M, concentration(Coenzyme A) 1e-05 to 0.04 M

Reaction: ATP + Coenzyme A + 2,3-Dihydroxybenzoate <-> Diphosphate + AMP + 2,3-Dihydroxybenzoyl-CoA (SABIO-RK)
MetaNetX Reaction: MNXR132151